Regulog: TPP - Oceanospirillales/Alteromonadales
Species: Oceanospirillales/Alteromonadales
Database: RegPrecise 3
Biological process: Thiamine biosynthesis
Effector: Thiamine pyrophosphate
Regulator family: RF00059
Regulator type: RNA regulatory element
Genomes: Marinobacter aqueolei (4 genes); Saccharophagus degradans 2-40 (9 genes); Oceanobacter sp. RED65 (8 genes); Oceanospirillum sp. MED92 (2 genes); Marinobacter sp. ELB17 (5 genes); Chromohalobacter salexigens DSM 3043 (4 genes); Reinekea sp. MED297 (8 genes); Hahella chejuensis KCTC 2396 (8 genes); Teredinibacter turnerae T7901 (9 genes); Marinomonas sp. MWYL1 (8 genes); Cellvibrio japonicus Ueda107 (5 genes)

Regulated gene orthologs, most conserved first:
- thiC (Thiamin biosynthesis protein ThiC): 10 of 11 genomes (Maqu_0803, Sde_0369, RED65_02148, MED92_00795, Csal_0959, MED297_07781, HCH_00137, TERTU_3924, Mmwyl1_2392, CJA_2909)
- thiG (Thiazole biosynthesis protein ThiG): 8 of 11 genomes (Sde_1454, RED65_02133, MELB17_01465, MED297_07766, HCH_00140, TERTU_2623, Mmwyl1_2389, CJA_2108)
- thiS (Sulfur carrier protein ThiS): 7 of 11 genomes (Sde_1455, RED65_02138, MED297_07771, HCH_00139, TERTU_2622, Mmwyl1_2390, CJA_2107)
- thiO (Glycine oxidase ThiO (EC 1.4.3.19)): 6 of 11 genomes (Sde_1456, RED65_02143, MED297_07776, HCH_00138, TERTU_2621, CJA_2106)
- thiP (Thiamin ABC transporter, permease component): 5 of 11 genomes (Maqu_1199, MELB17_12481, MED297_13142, HCH_01611, Mmwyl1_3471)
- thiQ (Thiamin ABC transporter, ATPase component): 5 of 11 genomes (Maqu_1198, MELB17_12476, MED297_13147, HCH_01610, Mmwyl1_3470)
- thiB (Thiamin ABC transporter, substrate-binding component): 4 of 11 genomes (Maqu_1200, MED297_13137, HCH_01612, Mmwyl1_3472)
- thiD (Phosphomethylpyrimidine kinase (EC 2.7.4.7)): 4 of 11 genomes (Sde_0368, MED92_00790, TERTU_3925, CJA_2910)
- omp_thi (Predicted thiamin-specific outer membrane transporter, TonB-dependent): 3 of 11 genomes (Sde_3405, RED65_08869, TERTU_1246)
- HCH_01843 (hypothetical protein): 3 of 11 genomes (Sde_3406, RED65_08874, TERTU_1247)
- pnuT (Predicted thiamin transporter PnuT): 3 of 11 genomes (Sde_3407, RED65_08879, TERTU_1248)
- thiK (Predicted thiamine kinase, aminoglycoside phosphotransferase family): 3 of 11 genomes (Sde_3408, RED65_08884, TERTU_1249)
- thiDE (Phosphomethylpyrimidine kinase (EC 2.7.4.7) / Thiamin-phosphate pyrophosphorylase (EC 2.5.1.3)): 3 of 11 genomes (MED297_07761, HCH_00141, Mmwyl1_2391)
- oarX (Thiamin-related 3-oxoacyl-[acyl-carrier protein] reductase OarX): 1 of 11 genomes (MELB17_01455)
- thiZ (Hydroxymethylpyrimidine ABC transporter, ATPase component): 1 of 11 genomes (Csal_1932)
- thiX (Hydroxymethylpyrimidine ABC transporter, transmembrane component): 1 of 11 genomes (Csal_1933)
- thiY (Hydroxymethylpyrimidine ABC transporter, substrate-binding component): 1 of 11 genomes (Csal_1934)
- thiH (2-iminoacetate synthase (EC 1.3.99.n2)): 1 of 11 genomes (Mmwyl1_2388)
